MNXR176184: CYP81E1

Reaction: NADP(+) (MNXM5) + a 2'-hydroxyisoflavone (MNXM734517) + H2O (WATER) = an isoflavone (MNXM727226) + O2 (MNXM735438) + NADPH (MNXM738702)
Not balanced or not checked.
Compounds:
- NADP(+) (MNXM5; chebi:58349), C21H25N7O17P3, charge -3, SMILES NC(=O)C1=CC=C[N+]([C@@H]2O[C@H](COP(=O)([O-])OP(=O)([O-])OC[C@H]3O[C@@H](N4C=NC5=C4N=CN=C5N)[C@H](OP(=O)([O-])[O-])[C@@H]3O)[C@@H](O)[C@H]2O)=C1
- a 2'-hydroxyisoflavone (MNXM734517; chebi:28206), C15HO3*9, charge 0, SMILES [*]C1=C(C2=C(O)C([*])=C([*])C([*])=C2[*])C(=O)C2=C([*])C([*])=C([*])C([*])=C2O1
- H2O (WATER; mnx:WATER), H2O, charge 0, SMILES [H]O[H]
- an isoflavone (MNXM727226; chebi:38757), C15O2*10, charge 0, SMILES [*]C1=C(C2=C([*])C([*])=C([*])C([*])=C2[*])C(=O)C2=C([*])C([*])=C([*])C([*])=C2O1
- O2 (MNXM735438; chebi:15379), O2, charge 0, SMILES O=O
- NADPH (MNXM738702; chebi:57783), C21H26N7O17P3, charge -4, SMILES NC(=O)C1=CN([C@@H]2O[C@H](COP(=O)([O-])OP(=O)([O-])OC[C@H]3O[C@@H](N4C=NC5=C4N=CN=C5N)[C@H](OP(=O)([O-])[O-])[C@@H]3O)[C@@H](O)[C@H]2O)C=CC1
EC numbers: 1.14.13.89 (Transferred entry: 1.14.14.90)

The same reaction in each source database:
- ModelSEED rxn22186 (CYP81E1; CYP Ge-3; RXN-11846.c; isoflavone 2'-hydroxylase; isoflavone 2'-monooxygenase; isoflavone,NADPH:oxygen oxidoreductase (2'-hydroxylating)): NADPH + O2 + H+ + Isoflavones = H2O + NADP + 2-Hydroxyisoflavones
- ModelSEED rxn37708 (CYP81E1; CYP Ge-3; RXN-11846.v; isoflavone 2'-hydroxylase; isoflavone 2'-monooxygenase; isoflavone,NADPH:oxygen oxidoreductase (2'-hydroxylating)): NADPH + O2 + H+ + Isoflavones = H2O + NADP + 2-Hydroxyisoflavones
